Glutamate Metabolism in Lactiplantibacillus plantarum
Subsystem of Ankrah2021 - Genome scale metabolic model of Drosophila gut microbe Lactobacillus plantarum (BioModels MODEL2002040006), a genome-scale metabolic model of Lactiplantibacillus plantarum. It holds 1 reaction and 1 gene.

- L-Glutamate + H2O + NADP+ <=> 2-Oxoglutarate + H+ + NADPH + Ammonium in the cytoplasm. Glutamate dehydrogenase (NADP) (EC 1.4.1.3, 1.4.1.4), encoded by LpDm1_1758.